Pathway figure: Proposed model of the different photoperiodic signals interacts with LsFoxO to regulate the nymphal diapause
Paper: FoxO Transcription Factor Regulate Hormone Mediated Signaling on Nymphal Diapause. Zhen-Juan Yin, et al. Front Physiol. 2018;9:1654. PMC6255938, F6
Automatic matches of the figure's words to Homo sapiens gene names (unchecked): PIK3R6, PIK3R5, AKT3, AKT2, PIK3CG, PIK3R4, AKT1, PIK3CA, PIK3R3, PIK3CD, PIK3CB

Caption: Proposed model of the different photoperiodic signals interacts with LsFoxO to regulate the nymphal diapause. Short illumination status decrease photoreceptor activity, and the photoperiodic information will subsequently be stored by a special memory formation process in the brain. The insulin signaling pathway is repressed, which stimulate the LsFoxO activity. LsFoxO up-regulate some cold tolerance substances accumulation and JH III titers in the hemolymph. Long illumination status results in opposite effects. The model provides an explanation for different photoperiodic signals interacts with LsFoxO to regulate the nymphal diapause.
